Curated chemical-gene interactions, Comparative Toxicogenomics Database
Organism: Rattus norvegicus

The compound binds to protein:
- Drd2 (PMID 8558425)

Interactions in context:
- the compound analog binds to and results in increased activity of DRD1 protein (PMID 15075630)
- the compound binds to and results in increased activity of DRD1 protein (PMID 8558425, 9103530)
- the compound promotes the reaction [DRD1 protein results in increased chemical synthesis of Cyclic AMP] (PMID 8558425)
- [SCH 23390 binds to and results in decreased activity of DRD1 protein] which results in decreased susceptibility to the compound (PMID 8997599)
- SCH 23390 inhibits the reaction [the compound binds to and results in increased activity of DRD1 protein] (PMID 8558425)
- SCH 23390 inhibits the reaction [the compound promotes the reaction [DRD1 protein results in increased chemical synthesis of Cyclic AMP]] (PMID 8558425)
- Spiperone inhibits the reaction [the compound promotes the reaction [DRD1 protein results in increased chemical synthesis of Cyclic AMP]] (PMID 8558425)

Compound: A 86929 (MeSH C095427)
